Reaction: Monogalactosyldiacylglycerol (1-(9Z,12Z,15Z)-octadecatrienoyl,2-(4Z,7Z,10Z)-hexadecatrienoyl, 18:3(9Z,12Z,15Z)/16:3(4Z,7Z,10Z)) (MNXM146294) + an oxidized ferredoxin [iron-sulfur] cluster (MNXM178) + O2 (MNXM735438) + 4 NADPH (MNXM738702) = Monogalactosyldiacylglycerol (1-(9Z,12Z,15Z)-octadecatrienoyl,2-(4Z,7Z,10Z,13Z)-hexadecatetraenoyl, 18:3(9Z,12Z,15Z)/16:4(4Z,7Z,10Z,13Z)) (MNXM146295) + a reduced ferredoxin [iron-sulfur] cluster (MNXM169) + 4 NADP(+) (MNXM5) + 2 H2O (WATER)
Not balanced or not checked.
Compounds:
- Monogalactosyldiacylglycerol (1-(9Z,12Z,15Z)-octadecatrienoyl,2-(4Z,7Z,10Z)-hexadecatrienoyl, 18:3(9Z,12Z,15Z)/16:3(4Z,7Z,10Z)) (MNXM146294; biggM:mgdg1839Z12Z15Z1634Z7Z10Z)
- an oxidized ferredoxin [iron-sulfur] cluster (MNXM178; metacycM:Oxidized-ferredoxins), Fe2S2*8, charge 2, SMILES [*][*][Fe+3]1([*][*])[S-2][Fe+3]([*][*])([*][*])[S-2]1
- O2 (MNXM735438; chebi:15379), O2, charge 0, SMILES O=O
- NADPH (MNXM738702; chebi:57783), C21H26N7O17P3, charge -4, SMILES NC(=O)C1=CN([C@@H]2O[C@H](COP(=O)([O-])OP(=O)([O-])OC[C@H]3O[C@@H](N4C=NC5=C4N=CN=C5N)[C@H](OP(=O)([O-])[O-])[C@@H]3O)[C@@H](O)[C@H]2O)C=CC1
- Monogalactosyldiacylglycerol (1-(9Z,12Z,15Z)-octadecatrienoyl,2-(4Z,7Z,10Z,13Z)-hexadecatetraenoyl, 18:3(9Z,12Z,15Z)/16:4(4Z,7Z,10Z,13Z)) (MNXM146295; biggM:mgdg1839Z12Z15Z1644Z7Z10Z13Z)
- a reduced ferredoxin [iron-sulfur] cluster (MNXM169; metacycM:Reduced-ferredoxins), Fe2S2*8, charge 1, SMILES [*][*][Fe+2]1([*][*])[S-2][Fe+3]([*][*])([*][*])[S-2]1
- NADP(+) (MNXM5; chebi:58349), C21H25N7O17P3, charge -3, SMILES NC(=O)C1=CC=C[N+]([C@@H]2O[C@H](COP(=O)([O-])OP(=O)([O-])OC[C@H]3O[C@@H](N4C=NC5=C4N=CN=C5N)[C@H](OP(=O)([O-])[O-])[C@@H]3O)[C@@H](O)[C@H]2O)=C1
- H2O (WATER; mnx:WATER), H2O, charge 0, SMILES [H]O[H]

The same reaction in each source database:
- BiGG: Reduced ferredoxin + 2 H2O H2O + Monogalactosyldiacylglycerol (1-(9Z,12Z,15Z)-octadecatrienoyl,2-(4Z,7Z,10Z,13Z)-hexadecatetraenoyl, 18:3(9Z,12Z,15Z)/16:4(4Z,7Z,10Z,13Z)) + 4 Nicotinamide adenine dinucleotide phosphate = Oxidized ferredoxin + Monogalactosyldiacylglycerol (1-(9Z,12Z,15Z)-octadecatrienoyl,2-(4Z,7Z,10Z)-hexadecatrienoyl, 18:3(9Z,12Z,15Z)/16:3(4Z,7Z,10Z)) + 4 Nicotinamide adenine dinucleotide phosphate - reduced + O2 O2
- ModelSEED: 4 NADPH + O2 + Oxidizedferredoxin + Monogalactosyldiacylglycerol (1-(9Z,12Z,15Z)-octadecatrienoyl,2-(4Z,7Z,10Z)-hexadecatrienoyl, 18:3(9Z,12Z,15Z)/16:3(4Z,7Z,10Z)) = 2 H2O + 4 NADP + Reducedferredoxin + Monogalactosyldiacylglycerol (1-(9Z,12Z,15Z)-octadecatrienoyl,2-(4Z,7Z,10Z,13Z)-hexadecatetraenoyl, 18:3(9Z,12Z,15Z)/16:4(4Z,7Z,10Z,13Z))

Names: Monogalatcosyldiacylglycerol 16-carbon delta4-desaturase (18:3(9Z,12Z,15Z)/16:4(4Z,7Z,10Z,13Z)); monogalatcosyldiacylglycerol 16-carbon delta4-desaturase (18:3(9Z,12Z,15Z)/16:4(4Z,7Z,10Z,13Z)); R_MGDGD4DS1839Z12Z15Z1644Z7Z10Z13Z

Source identifiers: BiGG MGDGD4DS1839Z12Z15Z1644Z7Z10Z13Z, ModelSEED rxn34972
MetaNetX MNXR101527
